Possible Homo sapiens genes, matched automatically to the figure's text: WNT1, WNT2, WNT2B, WNT3, WNT3A, WNT4, WNT6, WNT7A, WNT7B, WNT8A, WNT8B, WNT9A, WNT9B, WNT10A, WNT10B, WNT11, WNT16, WNT5A, WNT5B, FZD1, FZD10, FZD2, FZD3, FZD4, FZD5, FZD6, FZD7, FZD8, FZD9, CDK8, PIK3CA, PIK3CB, PIK3CD, PIK3CG, PIK3R3, PIK3R4, PIK3R5, PIK3R6, PIK3R1, PIK3R2, CTNNB1, AKT1, AKT2, AKT3

Caption: Capsaicin significantly inhibits CDK8 aberrant upregulation and induces G2/M cell cycle arrest in MDA-MB-231 breast cancer cells. Moreover, capsaicin can suppress breast cancer cell proliferation and migration, and the underlying mechanism may involve inhibition of the PI3K/Akt/Wnt/β-catenin signaling pathway. CDK8, cyclin-dependent kinase 8.
Paper: Capsaicin suppresses breast cancer cell viability by regulating the CDK8/PI3K/Akt/Wnt/β-catenin signaling pathway. Di Wu, et al. Mol Med Rep. 2020 Dec;22(6):4868-4876. PMC7646934, F7
Pathway figure: Capsaicin significantly inhibits CDK8 aberrant upregulation and induces G2/M cell cycle arrest in MDA-MB-231 breast cancer cells
